Organism: Acinetobacter baumannii (strain AB307-0294)

Sub-pathway: biotin from 7,8-diaminononanoate
Step 2 of 2: Biotin synthase, gene bioB (ABBFA_001969), UniProt B7H3S4, EC 2.8.1.6
  (4R,5S)-dethiobiotin + (sulfur carrier)-SH + 2 reduced [2Fe-2S]-[ferredoxin] + 2 S-adenosyl-L-methionine = (sulfur carrier)-H + biotin + 2 5'-deoxyadenosine + 2 L-methionine + 2 oxidized [2Fe-2S]-[ferredoxin] [RHEA:22060]
  Cofactors: [4Fe-4S] cluster, [2Fe-2S] cluster
  Evidence for the pathway: by sequence model

Pathway: biotin biosynthesis (cofactor biosynthesis) in Acinetobacter baumannii (strain AB307-0294).
